Kinetic measurements of one enzymatic reaction
Rattus norvegicus: Transposing C=C Bonds (EC 5.3.3), Acadm (P08503). Source: Intrinsic isomerase activity of medium-chain acyl-CoA dehydrogenase (PMID 15850406).
  forward direction; recombinant; pH 7.5, 25 °C; concentration(cis-3-Hexenoyl-CoA) 0 to 5e-05 M, kcat 0.11 ± 0.01 s^-1, kcat/Km(cis-3-Hexenoyl-CoA) 5500 M^-1 s^-1, Vmax 0.0025 ± 0.0001667 mol s^-1 g^-1, Km(cis-3-Hexenoyl-CoA) 2e-05 ± 3e-06 M
  forward direction; Vmax 0.011 ± 0.0005 mol s^-1 g^-1, kcat/Km(cis-3-Hexenoyl-CoA) 3.4e+04 M^-1 s^-1, Km(cis-3-Hexenoyl-CoA) 1.4e-05 ± 2e-06 M, concentration(cis-3-Hexenoyl-CoA) 0 to 5e-05 M, kcat 0.47 ± 0.02 s^-1
Rattus norvegicus: dodecenoyl-CoA isomerase (EC 5.3.3.8).
  forward direction; rate law Michaelis-Menten; recombinant; pH 7.5, 25 °C; concentration(cis-3-Hexenoyl-CoA) 2.5e-05 to 0.0002 M, kcat 252 ± 31 s^-1, Km(cis-3-Hexenoyl-CoA) 7.9e-05 ± 1.6e-05 M
Rattus norvegicus: dodecenoyl-CoA isomerase (EC 5.3.3.8), Ehhadh (P07896). Source: Functional characterization of Delta3,Delta2-enoyl-CoA isomerases from rat liver (PMID 11781327).
  forward direction; tissue liver; rate law Michaelis-Menten; pH 8, 25 °C; kcat/Km(cis-3-Hexenoyl-CoA) 5.2e+04 M^-1 s^-1, Km(cis-3-Hexenoyl-CoA) 3.1e-05 ± 4e-06 M, kcat 1.6 ± 0.13 s^-1
Rattus norvegicus: dodecenoyl-CoA isomerase (EC 5.3.3.8), Eci1 (P23965). Source: Functional characterization of Delta3,Delta2-enoyl-CoA isomerases from rat liver (PMID 11781327).
  forward direction; tissue liver; rate law Michaelis-Menten; pH 8, 25 °C; Km(cis-3-Hexenoyl-CoA) 0.00024 ± 1.6e-05 M, kcat 200 ± 7.8 s^-1, kcat/Km(cis-3-Hexenoyl-CoA) 8.2e+05 M^-1 s^-1
Rattus norvegicus: dodecenoyl-CoA isomerase (EC 5.3.3.8), Eci2 (Q5XIC0). Source: Functional characterization of Delta3,Delta2-enoyl-CoA isomerases from rat liver (PMID 11781327).
  forward direction; tissue liver; rate law Michaelis-Menten; pH 8, 25 °C; Km(cis-3-Hexenoyl-CoA) 0.0012 ± 0.000157 M, kcat/Km(cis-3-Hexenoyl-CoA) 4.9e+04 M^-1 s^-1, kcat 58 ± 5.6 s^-1
Also curated for: Rattus norvegicus EC 5.3.3.8 dodecenoyl-CoA isomerase (PMID 16952422).

Reaction: cis-3-Hexenoyl-CoA <-> trans-Hex-2-enoyl-CoA (SABIO-RK)
MetaNetX Reaction: MNXR128391
Rhea Reaction: 45751 45750 45749 45748